ATXN2-AS (Homo sapiens): relations recorded in Comparative Toxicogenomics Database

ATXN2-AS is affected by benzo[a]pyrene [PMID 32234424].